Parkinsonism, Juvenile
Organism: Homo sapiens
Source: DisGeNet, disease

Members (27):
- ALDH1A1, ALDH1A2, ATP13A2, ATP1A3, DCTN1, DDC, DRD2, GBA1, GDNF, GSR, HTRA2, LRRK2, MAPT, NGF, PARK7, PARP1, PDYN, PINK1, POLG, PRKCD, PRKN, PRKRA, PRL, SLC18A2, SLC30A10, SNCA, TH